C1QTNF1
Organism: Homo sapiens
Identifier: Q9BXJ1
Protein name: Complement C1q tumor necrosis factor-related protein 1

Regulation collected from pathway and interaction resources:
Binding partners, no direction known: C1QTNF6 [HINT, HuRI; PMID 33961781]; PRPF31 [HINT, HuRI, IntAct; PMID 25910212, 32296183]; SGTA [HPRD, IntAct, SPIKE; PMID 16189514, 25416956, 16713569]; UBQLN4 [HPRD, SPIKE; PMID 16713569]

Intercellular roles and location: adhesion, cell adhesion, ecm, extracellular, intracellular, ligand, plasma membrane, secreted, transmembrane